HMOX2: pathway-derived functional interactions
Reactome functional interaction network. Organism: Homo sapiens.

HMOX2 is acted on by [expression control] EP300.